L-asparagine biosynthesis in Salmonella enteritidis PT4 (strain P125109)

Class: Amino-acid biosynthesis

Sub-pathway: L-asparagine from L-aspartate (ammonia route)
Step 1 of 1: Aspartate--ammonia ligase, gene asnA (SEN3691), UniProt B5QVE4, EC 6.3.1.1
  L-aspartate + NH4(+) + ATP = L-asparagine + AMP + diphosphate + H(+) [RHEA:11372]
  Location: Cytoplasm
  Evidence for the pathway: by sequence model
